FNBP1L
Organism: Homo sapiens
Identifier: Q5T0N5
Protein name: Formin-binding protein 1-like

Regulation collected from pathway and interaction resources:
1. AR (Androgen receptor) regulates transcription of FNBP1L [HTRIdb; PMID 20610535]
2. TRIM28 (Transcription intermediary factor 1-beta) regulates transcription of FNBP1L [PAZAR; PMID 17542650]
3. Binding partners, no direction known: ACP1 [HPRD, SPIKE; PMID 16169070]; SGSM2 [HPRD, SPIKE; PMID 16169070]; USP13 [HPRD, SPIKE; PMID 16169070]

Intercellular roles and location: intracellular, intracellular intercellular related, plasma membrane